Pathway figure: Physiological functions of ZDHHC5
Paper: ZDHHC5: a pivotal palmitoyltransferase orchestrating signaling networks – unraveling mechanisms and therapeutic horizons. Yan-Wen Wang, et al. Biomark Res. 2026;14(NA). PMC13307720, F4
Possible Homo sapiens genes, matched automatically to the figure's text: ZDHHC5, NOD1, NOD2, STAT3, EGF

Caption: The physiological functions of ZDHHC5. A. ZDHHC5 mediates S-palmitoylation of NOD1/2, enabling their membrane trafficking to phagosomes. This promotes the recognition of phosphorylated derivatives of peptidoglycan (such as iE-DAP and MDP) by NODs and the subsequent activation of the NF-κB/MAPK pathways, thereby initiating inflammatory responses against intracellular bacteria. B. ZDHHC5, enriched in axons, mediates Gp130 palmitoylation to facilitate JAK/STAT3 activation in retrograde injury signaling, promoting neuronal survival and regeneration. C. ZDHHC5 promotes oligodendrocyte differentiation and (re)myelination by mediating STAT3 palmitoylation, enabling its phosphorylation and transcriptional activation. D. ZDHHC5 regulates excitatory synapse formation and maintenance. E. Palmitoylation of Flotillin-2 by ZDHHC5 is essential for neurite outgrowth. F. ZDHHC5 palmitoylates NCX1, promoting its inactivation to reduce Ca2 + efflux and regulate cardiac contractility. G. ZDHHC5 modulates GPCR signaling by palmitoylating Gαs and Gαi subunits, synchronizing downstream cAMP production and calcium oscillations to regulate myocardial contractility
